Organism: Homo sapiens
Modification: ubiquitination

Substrates and sites (the sources may list a subunit or partner of the modifying enzyme):
1. CDH1: Lys816 [SIGNOR; PMID 31286874]

Enzyme: RNF43
Protein name: E3 ubiquitin-protein ligase RNF43